Organism: Homo sapiens
Source: miRTarBase
Content: experimentally tested microRNA to target interactions; genes are those of the organism named

Repressed targets with strong evidence (5):
- BMP2 (bone morphogenetic protein 2): qRT-PCR, Western blot; PMID 28108317
- CCND1 (cyclin D1): Luciferase reporter assay, Western blotting, RNA-seq, ELISA; PMID 34197043
- DLC1 (DLC1 Rho GTPase activating protein): Immunohistochemistry (IHC), Luciferase reporter assay, RNA-seq, qRT-PCR, Western blotting (site GTGTCGCTTTATTTGCACTGTGT); PMID 32065214
- PTEN (phosphatase and tensin homolog): qRT-PCR, Western blot; Immunohistochemistry, Luciferase reporter assay, qRT-PCR, Western blot; PMID 28288092, 26318586
- RBMS1 (RNA binding motif single stranded interacting protein 1): Luciferase reporter assay, Western blotting, RNA-seq; PMID 33093529

Weak evidence from CLASH, PMID 23622248 (57):
RBM33 PCMT1 UBE3B ADAMTS2 CLIC1 RPS3 RANBP2 CRK TOB2 PRDM2 KMT2C BCL7B ERO1B MTMR3 WRAP53 KIAA0232 CTC1 UTP4 ZNF638 HNRNPK HIF1A GAPDH SH3BP4 UQCR11 URB1
TKT KDM4B COPE ZBTB18 CORO1B WNK1 PRELID1 TENT4A MYH10 SMG5 CBS GRINA NUP153 CABLES2 DENR SSB ZC3H7B STMN3 FOXO1 RPL37A DPH1 SALL2 BMI1 PRICKLE3 ZNF689
NFE2L2 HNRNPUL1 CACUL1 STAG3L2 ERGIC1 PHF10 PTP4A1

Weak evidence from HITS-CLIP, PMID 19536157 (3):
GMPR, CACNA1E, LRP1B

Weak evidence from HITS-CLIP, PMID 23824327 (5):
- CHST15 (carbohydrate sulfotransferase 15)
- ZBTB7C (zinc finger and BTB domain containing 7C)
- STAT5B (signal transducer and activator of transcription 5B)
- TWSG1 (twisted gastrulation BMP signaling modulator 1)
- NUBPL (NUBP iron-sulfur cluster assembly factor, mitochondrial)

Weak evidence from HITS-CLIP, PMID 27418678 (2):
- KDSR (3-ketodihydrosphingosine reductase)
- TTL (tubulin tyrosine ligase)

Weak evidence from PAR-CLIP, PMID 20371350 (1):
- TET3 (tet methylcytosine dioxygenase 3)

Weak evidence from PAR-CLIP, PMID 23446348 (3):
ELF2, ADRM1, PHB2

Weak evidence from PAR-CLIP, PMID 26701625 (3):
- MIDN (midnolin)
- KDM2A (lysine demethylase 2A)
- PLEKHM1 (pleckstrin homology and RUN domain containing M1)

microRNA: hsa-miR-106b-3p
